Curated chemical-gene interactions, Comparative Toxicogenomics Database
Organism: Rattus norvegicus

The compound results in increased activity of protein:
- Casp3 (PMID 15861431)

Effects on cell and tissue processes:
- the compound results in increased apoptotic process, in Bile Ducts, Epithelial Cells, Cells, Cultured (PMID 15861431)
- ursodoxicoltaurine inhibits the reaction [the compound results in increased apoptotic process], in Bile Ducts, Epithelial Cells, Cells, Cultured (PMID 15861431)
- [ursodoxicoltaurine results in increased phosphorylation of and results in increased activity of CREB1 protein] inhibits the reaction [the compound results in increased apoptotic process], in Bile Ducts, Epithelial Cells, Cells, Cultured (PMID 15861431)
- the compound results in decreased cell cycle, in Bile Ducts, Epithelial Cells, Cells, Cultured (PMID 15861431)

Compound: temsirolimus (MeSH C401859)
